heart morphogenesis via tspy (D.rerio)
Organism: Danio rerio
Type: Gene Ontology causal activity model

Activities:
1. activity of tspy [mutant phenotype: PMID 33075815]
   is causally upstream of or within heart morphogenesis [mutant phenotype: PMID 33075815]

Gene products: tspy